# Hypothermia, natural
Organism: Homo sapiens
Source: DisGeNet, disease

Members (12):
- CHRNB2, CNR1, GCG, GNRH1, IL12A, IL12B, LHB, NOS2, SOD1, TNF, TRH, TSHB